Dietary Fats (part 4 of 22)
Rattus norvegicus, Comparative Toxicogenomics Database, MeSH D004041

- Chlorogenic Acid inhibits the reaction [[Streptozocin co-treated with Dietary Fats co-treated with Fructose] results in increased expression of ERN1 protein] (PMID 34801538)
- Dietary Fats promotes the reaction [Ceruletide results in increased expression of ERN1 mRNA] (PMID 26873426)
- Dietary Fats promotes the reaction [Ceruletide results in increased expression of ERN1 protein] (PMID 26873426)
- [Streptozocin co-treated with Dietary Fats co-treated with Fructose] results in increased expression of ERN1 protein (PMID 34801538)
- Vildagliptin inhibits the reaction [Dietary Fats results in increased phosphorylation of ERN1 protein] (PMID 34081941)
- bisphenol A inhibits the reaction [Dietary Fats results in increased expression of ESRRG mRNA] (PMID 30580332)
- Capsaicin inhibits the reaction [Dietary Fats results in decreased expression of ETFA protein] (PMID 20359164)
- [Dietary Fats co-treated with estradiol 3-benzoate] results in increased expression of ETS1 mRNA (PMID 39368565)
- [Dietary Fats co-treated with estradiol 3-benzoate] results in increased expression of ETS1 protein (PMID 39368565)
- Dietary Fats promotes the reaction [estradiol 3-benzoate results in increased expression of ETS1 protein] (PMID 39368565)
- Capsaicin inhibits the reaction [Dietary Fats results in decreased expression of FABP4 mRNA] (PMID 20359164)
- Capsaicin inhibits the reaction [Dietary Fats results in increased expression of FABP4 protein] (PMID 20359164)
- Chitosan inhibits the reaction [Dietary Fats results in increased expression of FABP4 mRNA] (PMID 28987369)
- [Dietary Fats co-treated with Diethylhexyl Phthalate] results in increased expression of FABP4 protein (PMID 31732953)
- [Diethylhexyl Phthalate co-treated with Dietary Fats] results in increased expression of FABP4 mRNA (PMID 31732953)
- [Fish Oils co-treated with Chitosan] inhibits the reaction [Dietary Fats results in increased expression of FABP4 mRNA] (PMID 28987369)
- Fish Oils inhibits the reaction [Dietary Fats results in increased expression of FABP4 mRNA] (PMID 28987369)
- nuciferine inhibits the reaction [Dietary Fats results in increased expression of FABP6 mRNA] (PMID 36106619)
- [Diethylnitrosamine co-treated with Phenobarbital co-treated with Dietary Fats] results in increased expression of FAM134B protein (PMID 36657701)
- Bezafibrate inhibits the reaction [Dietary Fats results in increased expression of FAS mRNA] (PMID 26190035)
- Caffeine inhibits the reaction [Dietary Fats results in increased expression of FAS mRNA] (PMID 29249184)
- [Dietary Fats co-treated with Diethylhexyl Phthalate] results in decreased expression of FAS protein (PMID 31732953)
- Dietary Fats inhibits the reaction [Diethylhexyl Phthalate results in increased expression of FAS mRNA] (PMID 31262386)
- Dietary Fats inhibits the reaction [Diethylhexyl Phthalate results in increased expression of FAS protein] (PMID 31262386)
- [Diethylhexyl Phthalate co-treated with Dietary Fats] affects the expression of FAS mRNA (PMID 31732953)
- [Diethylhexyl Phthalate co-treated with Dietary Fats] results in increased expression of FAS protein (PMID 31732953)
- nuciferine inhibits the reaction [Dietary Fats results in increased expression of FAS mRNA] (PMID 33262480)
- quercetin 3-O-glucuronide inhibits the reaction [Dietary Fats results in increased expression of FAS mRNA] (PMID 26190035)
- Resveratrol inhibits the reaction [[Sucrose co-treated with Dietary Fats] results in decreased expression of FAS mRNA] (PMID 23127599)
- Resveratrol inhibits the reaction [[Sucrose co-treated with Dietary Fats] results in decreased expression of FAS protein] (PMID 23127599)
- Saponins inhibits the reaction [Dietary Fats results in increased expression of FAS protein] (PMID 23319015)
- [Sucrose co-treated with Dietary Fats] results in decreased expression of FAS mRNA (PMID 23127599)
- [Sucrose co-treated with Dietary Fats] results in decreased expression of FAS protein (PMID 23127599)
- [Atorvastatin co-treated with dapagliflozin] inhibits the reaction [[Fructose co-treated with Dietary Fats] results in increased expression of FASN protein] (PMID 32259528)
- Atorvastatin inhibits the reaction [Dietary Fats results in increased expression of FASN protein] (PMID 39577827)
- Atorvastatin inhibits the reaction [[Fructose co-treated with Dietary Fats] results in increased expression of FASN protein] (PMID 32259528)
- bisphenol A promotes the reaction [Dietary Fats results in increased expression of FASN mRNA] (PMID 25112833)
- bisphenol A promotes the reaction [Dietary Fats results in increased expression of FASN protein] (PMID 25112833)
- Catechin inhibits the reaction [Dietary Fats results in increased expression of FASN mRNA] (PMID 23365609)
- Chitosan inhibits the reaction [Dietary Fats results in increased expression of FASN mRNA] (PMID 28987369)
- [Choline co-treated with Betaine co-treated with Vitamin B 12 co-treated with Folic Acid] affects the reaction [[Dietary Fats co-treated with Dietary Sucrose] affects the methylation of FASN promoter] (PMID 22648174)
- dapagliflozin inhibits the reaction [[Fructose co-treated with Dietary Fats] results in increased expression of FASN protein] (PMID 32259528)
- Dibutyl Phthalate promotes the reaction [Dietary Fats results in increased expression of FASN protein] (PMID 33508418)
- [Dietary Fats co-treated with Dietary Sucrose] affects the expression of FASN mRNA (PMID 22648174)
- [Dietary Fats co-treated with Dietary Sucrose] affects the methylation of FASN promoter (PMID 22648174)
- [Dietary Fats co-treated with Dietary Sucrose] results in decreased expression of FASN mRNA (PMID 22738222, 29056104)
- [Dietary Fats co-treated with Ethanol] results in increased expression of FASN mRNA (PMID 24275070)
- [Dietary Fats co-treated with Sucrose] results in increased expression of and results in increased activity of FASN protein (PMID 39746502)
- Dietary Fats promotes the reaction [bisphenol A results in increased expression of FASN mRNA] (PMID 25112833)
- Dietary Fats promotes the reaction [bisphenol A results in increased expression of FASN protein] (PMID 25112833)
- [Dietary Sucrose co-treated with Dietary Fats co-treated with pterostilbene] affects the activity of FASN protein (PMID 25083823)
- [Dietary Sucrose co-treated with Dietary Fats] results in decreased expression of FASN mRNA (PMID 23529981)
- [Diethylhexyl Phthalate co-treated with Dietary Fats] results in increased expression of FASN mRNA (PMID 33166671)
- [Diethylhexyl Phthalate co-treated with Dietary Fats] results in increased expression of FASN protein (PMID 33166671)
- Diosgenin inhibits the reaction [Dietary Fats results in increased expression of FASN mRNA] (PMID 39536891)
- Diosgenin inhibits the reaction [Dietary Fats results in increased expression of FASN protein] (PMID 39536891)
- [Fish Oils co-treated with Chitosan] inhibits the reaction [Dietary Fats results in increased expression of FASN mRNA] (PMID 28987369)
- Fish Oils inhibits the reaction [Dietary Fats results in increased expression of FASN mRNA] (PMID 28987369)
- [Fructose co-treated with Dietary Fats] results in increased expression of FASN protein (PMID 32259528)
- Metformin inhibits the reaction [[Dietary Fats co-treated with Sucrose] results in increased activity of FASN protein] (PMID 39746502)
- oligochitosan analog inhibits the reaction [Dietary Fats results in increased expression of FASN protein] (PMID 39577827)
- oligochitosan inhibits the reaction [Dietary Fats results in increased expression of FASN protein] (PMID 39577827)
- Olive Oil inhibits the reaction [Dietary Fats results in decreased expression of FASN mRNA] (PMID 24450870)
- oxymatrine inhibits the reaction [[Dietary Fats co-treated with Sucrose] results in increased activity of FASN protein] (PMID 39746502)
- Phenobarbital promotes the reaction [Dietary Fats results in decreased expression of FASN mRNA] (PMID 36657701)
- Plant Extracts inhibits the reaction [Dietary Fats results in increased expression of FASN mRNA] (PMID 23365609, 30643537)
- Plant Extracts inhibits the reaction [Dietary Fats results in increased expression of FASN protein] (PMID 23026700)
- polyphyllin I inhibits the reaction [Dietary Fats results in increased expression of FASN mRNA] (PMID 36120828)
- polyphyllin I inhibits the reaction [Dietary Fats results in increased expression of FASN protein] (PMID 36120828)
- Simvastatin inhibits the reaction [Dietary Fats results in increased expression of FASN mRNA] (PMID 39536891)
- Simvastatin inhibits the reaction [Dietary Fats results in increased expression of FASN protein] (PMID 39536891)
- epigallocatechin gallate analog inhibits the reaction [Dietary Fats results in increased expression of FASN1 protein] (PMID 39577827)
- Dietary Fats promotes the reaction [Sevoflurane results in increased expression of FCGR3A protein] (PMID 35174938)
- [Dietary Fats co-treated with Cholesterol, Dietary co-treated with cyanoginosin LR] results in increased expression of FERMT1 mRNA (PMID 34740672)
- [nuciferine co-treated with Dietary Fats] results in increased expression of FGF15 mRNA (PMID 36106619)
- nuciferine inhibits the reaction [Dietary Fats results in increased expression of FGF15 mRNA] (PMID 36106619)
- Diosgenin inhibits the reaction [Dietary Fats results in increased expression of FGF19 mRNA] (PMID 33383043)
- Simvastatin inhibits the reaction [Dietary Fats results in increased expression of FGF19 mRNA] (PMID 33383043)
- [Butter co-treated with Dietary Fats] results in increased expression of FGF21 mRNA (PMID 24450870)
- [Margarine co-treated with Dietary Fats] results in increased expression of FGF21 mRNA (PMID 24450870)
- [Olive Oil co-treated with Dietary Fats] results in increased expression of FGF21 mRNA (PMID 24450870)
- nuciferine inhibits the reaction [Dietary Fats results in increased expression of FGFR4 mRNA] (PMID 36106619)
- nuciferine inhibits the reaction [Dietary Fats results in increased expression of FGFR4 protein] (PMID 36106619)
- [Dietary Fats co-treated with Dietary Sugars] results in decreased expression of FMO1 protein (PMID 33729641)
- 6-chloro-2,3,4,9-tetrahydro-1H-carbazole-1-carboxamide inhibits the reaction [Dietary Fats results in increased expression of FN1 protein] (PMID 31981641)
- Carvedilol inhibits the reaction [[Sodium, Dietary co-treated with Dietary Fats] results in increased expression of FN1 mRNA] (PMID 11682445)
- [Dietary Fats co-treated with Dietary Sugars] results in increased expression of FN1 protein (PMID 33729641)
- Ellagic Acid inhibits the reaction [[Streptozocin co-treated with Dietary Fats] results in increased expression of FN1 protein] (PMID 24877639)
- Gallic Acid inhibits the reaction [[Streptozocin co-treated with Dietary Fats] results in increased expression of FN1 protein] (PMID 26341651)
- Metformin inhibits the reaction [Dietary Fats results in increased expression of FN1 protein] (PMID 27551045)
- [Sodium, Dietary co-treated with Dietary Fats] results in increased expression of FN1 mRNA (PMID 11682445)
- [Streptozocin co-treated with Dietary Fats] results in increased expression of FN1 protein (PMID 24877639, 26341651)
- Butyric Acid inhibits the reaction [[Dietary Fats co-treated with Streptozocin] affects the localization of FOXO1 protein] (PMID 27270450)
- [Dietary Fats co-treated with Diazinon] results in increased expression of FOXO1 mRNA (PMID 30359674)
- [Dietary Fats co-treated with Ethanol] results in increased expression of FOXO1 mRNA (PMID 24275070)
- [Dietary Fats co-treated with Streptozocin] affects the localization of FOXO1 protein (PMID 27270450)
- Metformin inhibits the reaction [[Dietary Fats co-treated with Streptozocin] affects the localization of FOXO1 protein] (PMID 27270450)
- Dietary Fats inhibits the reaction [Chlorpyrifos results in decreased secretion of FSHB protein] (PMID 31400786)
- [Dietary Fats co-treated with Dietary Sugars] results in increased expression of FTH1 protein (PMID 33729641)
- [Dietary Fats co-treated with Dietary Sugars] results in increased expression of FTL1 protein (PMID 33729641)
- [Dietary Fats co-treated with bisphenol A] results in increased expression of FTO mRNA (PMID 35945320)
- [Dietary Fats co-treated with bisphenol A] results in increased expression of FTO protein (PMID 35945320)
- Cadmium promotes the reaction [Dietary Fats results in decreased expression of FUNDC1 protein] (PMID 39142430)
- Dietary Fats inhibits the reaction [[diethyl phthalate co-treated with Diethylhexyl Phthalate co-treated with Dibutyl Phthalate co-treated with diisononyl phthalate co-treated with diisobutyl phthalate co-treated with butylbenzyl phthalate] results in increased expression of FZD1 mRNA] (PMID 30599393)
- [bisphenol A co-treated with Dietary Fats] results in increased expression of G6PC1 protein (PMID 25112833)
- bisphenol A promotes the reaction [Dietary Fats results in increased expression of G6PC1 mRNA] (PMID 25112833)
- [Dietary Fats co-treated with Ethanol] results in increased expression of G6PC1 mRNA (PMID 24275070)
- [Dietary Fats co-treated with Streptozocin] results in decreased activity of G6PD protein (PMID 36169646)
- nerolidol inhibits the reaction [[Dietary Fats co-treated with Streptozocin] results in decreased activity of G6PD protein] (PMID 36169646)
- Metformin inhibits the reaction [[Streptozocin co-treated with Dietary Fats] results in decreased expression of GAD1 protein] (PMID 35085591)
- [Streptozocin co-treated with Dietary Fats] results in decreased expression of GAD1 protein (PMID 35085591)
- Dichlorodiphenyl Dichloroethylene inhibits the reaction [Dietary Fats results in increased expression of GAL mRNA] (PMID 28572628)
- Dichlorodiphenyl Dichloroethylene inhibits the reaction [Dietary Fats results in increased expression of GALR1 mRNA] (PMID 28572628)
- Capsaicin inhibits the reaction [Dietary Fats results in increased expression of GAPDH protein] (PMID 20359164)
- Plant Preparations promotes the reaction [Dietary Fats results in decreased expression of GATA4 protein modified form] (PMID 30240538)
- Probucol promotes the reaction [Dietary Fats results in decreased expression of GATA4 protein modified form] (PMID 30240538)
- Butyric Acid inhibits the reaction [[Dietary Fats co-treated with Streptozocin] results in increased expression of GCG protein] (PMID 27270450)
- [Dietary Fats co-treated with Streptozocin] results in increased expression of GCG protein (PMID 27270450)
- Dietary Fats inhibits the reaction [Chlorpyrifos results in increased secretion of GCG protein] (PMID 31400786)
- Dietary Fats promotes the reaction [GCG protein results in increased chemical synthesis of Cyclic AMP] (PMID 20074626)
- Metformin inhibits the reaction [[Dietary Fats co-treated with Streptozocin] results in increased expression of GCG protein] (PMID 27270450)
- [Dietary Fats co-treated with Streptozocin] results in decreased activity of GCK protein (PMID 36169646)
- [Dietary Fats co-treated with Streptozocin] results in decreased expression of GCK mRNA (PMID 35702883)
- [Margarine co-treated with Dietary Fats] results in increased expression of GCK mRNA (PMID 24450870)
- nerolidol inhibits the reaction [[Dietary Fats co-treated with Streptozocin] results in decreased activity of GCK protein] (PMID 36169646)
- [Olive Oil co-treated with Dietary Fats] results in increased expression of GCK mRNA (PMID 24450870)
- repaglinide analog inhibits the reaction [[Dietary Fats co-treated with Streptozocin] results in decreased expression of GCK mRNA] (PMID 35702883)
- repaglinide inhibits the reaction [[Dietary Fats co-treated with Streptozocin] results in decreased expression of GCK mRNA] (PMID 35702883)
- Dietary Fats inhibits the reaction [Chlorpyrifos results in increased secretion of GHRL protein] (PMID 31400786)
- Dietary Fats inhibits the reaction [Chlorpyrifos results in increased secretion of GIP protein] (PMID 31400786)
- Atorvastatin promotes the reaction [dapagliflozin inhibits the reaction [[Dietary Fats co-treated with Fructose] results in decreased expression of GJA1 protein]] (PMID 34939712)
- dapagliflozin inhibits the reaction [[Dietary Fats co-treated with Fructose] results in decreased expression of GJA1 protein] (PMID 34939712)
- [Dietary Fats co-treated with Fructose] results in decreased expression of GJA1 protein (PMID 34939712)
- [Dietary Fats co-treated with Dimethylnitrosamine] results in decreased expression of GJB1 protein (PMID 32833043)
- GJB1 protein affects the reaction [[Dietary Fats co-treated with Dimethylnitrosamine] results in increased expression of GPT protein] (PMID 32833043)
- GJB1 protein affects the reaction [[Dietary Fats co-treated with Dimethylnitrosamine] results in increased expression of TGFB1 mRNA] (PMID 32833043)
- GJB1 protein affects the reaction [[Dietary Fats co-treated with Dimethylnitrosamine] results in increased expression of TIMP2 mRNA] (PMID 32833043)
- GJB1 protein affects the susceptibility to [Dietary Fats co-treated with Dimethylnitrosamine] (PMID 32833043)
- [GJB1 protein affects the susceptibility to [Dietary Fats co-treated with Dimethylnitrosamine]] which affects the expression of IL1B mRNA (PMID 32833043)
- [GJB1 protein affects the susceptibility to [Dietary Fats co-treated with Dimethylnitrosamine]] which affects the expression of IL6 mRNA (PMID 32833043)
- [GJB1 protein affects the susceptibility to [Dietary Fats co-treated with Dimethylnitrosamine]] which affects the expression of INS1 protein (PMID 32833043)
- [GJB1 protein affects the susceptibility to [Dietary Fats co-treated with Dimethylnitrosamine]] which affects the expression of TNFA mRNA (PMID 32833043)
- [GJB1 protein affects the susceptibility to [Dietary Fats co-treated with Dimethylnitrosamine]] which affects the phosphorylation of JUN protein (PMID 32833043)
- [GJB1 protein affects the susceptibility to [Dietary Fats co-treated with Dimethylnitrosamine]] which affects the phosphorylation of MAP2K4 protein (PMID 32833043)
- [GJB1 protein affects the susceptibility to [Dietary Fats co-treated with Dimethylnitrosamine]] which affects the phosphorylation of RELA protein (PMID 32833043)
- [Dietary Fats co-treated with Dimethylnitrosamine] results in decreased expression of GJB2 protein (PMID 32833043)
- AM 251 inhibits the reaction [Dietary Fats results in decreased expression of GLO1 protein] (PMID 26671069)
- [bisphenol A co-treated with Dietary Fats] results in increased expression of GLRX mRNA (PMID 30580332)
- [Dietary Fats co-treated with Streptozocin] results in decreased expression of GLUD1 mRNA (PMID 35702883)
- repaglinide analog affects the reaction [[Dietary Fats co-treated with Streptozocin] results in decreased expression of GLUD1 mRNA] (PMID 35702883)
- repaglinide inhibits the reaction [[Dietary Fats co-treated with Streptozocin] results in decreased expression of GLUD1 mRNA] (PMID 35702883)
- [Dietary Fats co-treated with Sucrose] results in increased expression of GOT1 protein (PMID 30461321)
- Fenofibrate inhibits the reaction [Dietary Fats results in increased expression of GOT1 protein] (PMID 38216941)
- gamma-sitosterol inhibits the reaction [[Sucrose co-treated with Dietary Fats] results in increased expression of GOT1 protein] (PMID 30461321)
- hugan qingzhi inhibits the reaction [Dietary Fats results in increased expression of GOT1 protein] (PMID 38216941)
- Catechin inhibits the reaction [Dietary Fats results in increased expression of GPAM mRNA] (PMID 23365609)
- Dibutyl Phthalate promotes the reaction [Dietary Fats results in increased expression of GPAM protein] (PMID 33508418)
- Plant Extracts inhibits the reaction [Dietary Fats results in increased expression of GPAM mRNA] (PMID 23365609)
- [Dietary Fats co-treated with Streptozocin] results in decreased expression of GPRC6A mRNA (PMID 27488359)
- Warfarin inhibits the reaction [[Dietary Fats co-treated with Streptozocin] results in decreased expression of GPRC6A mRNA] (PMID 27488359)
- allyl isothiocyanate inhibits the reaction [Dietary Fats results in increased expression of GPT protein] (PMID 30927557)
- allyl isothiocyanate inhibits the reaction [Streptozocin promotes the reaction [Dietary Fats results in increased expression of GPT protein]] (PMID 30927557)
- angelicae sinensis extract inhibits the reaction [Dietary Fats results in increased expression of GPT protein] (PMID 36989710)
- Atorvastatin inhibits the reaction [[Fructose co-treated with Dietary Fats] results in increased expression of GPT protein] (PMID 32259528)
- Biological Products inhibits the reaction [[Dietary Fats co-treated with Sucrose] results in increased expression of GPT protein] (PMID 31175915)
- Cadmium promotes the reaction [Dietary Fats results in increased activity of GPT protein] (PMID 39142430)
- Caffeine inhibits the reaction [Dietary Fats results in increased activity of GPT protein] (PMID 29249184)
- Cholecalciferol inhibits the reaction [Dietary Fats results in increased expression of GPT protein] (PMID 29653100)
- Coconut Oil inhibits the reaction [Dietary Fats results in increased activity of GPT protein] (PMID 29729307)
- [dapagliflozin co-treated with Atorvastatin] inhibits the reaction [[Fructose co-treated with Dietary Fats] results in increased expression of GPT protein] (PMID 32259528)
- dapagliflozin inhibits the reaction [[Fructose co-treated with Dietary Fats] results in increased expression of GPT protein] (PMID 32259528)
- Dibutyl Phthalate promotes the reaction [Dietary Fats results in increased expression of GPT protein] (PMID 33508418)
- [Dietary Carbohydrates co-treated with Dietary Fats] results in increased activity of GPT protein (PMID 22535755)
- [Dietary Fats co-treated with Dimethylnitrosamine] results in increased expression of GPT protein (PMID 32833043)
- [Dietary Fats co-treated with Streptozocin] results in increased activity of GPT protein (PMID 29614383, 31100278, 36169646)
- [Dietary Fats co-treated with Streptozocin] results in increased expression of GPT protein (PMID 24877639)
- [Dietary Fats co-treated with Sucrose] results in increased activity of GPT protein (PMID 39746502)
- [Dietary Fats co-treated with Sucrose] results in increased expression of GPT protein (PMID 30461321)
- Diosgenin inhibits the reaction [Dietary Fats results in increased expression of GPT protein] (PMID 39536891)
- Ellagic Acid inhibits the reaction [[Dietary Fats co-treated with Streptozocin] results in increased expression of GPT protein] (PMID 24877639)
- Fenofibrate inhibits the reaction [Dietary Fats results in increased expression of GPT protein] (PMID 38216941)
- Ficusin inhibits the reaction [[Streptozocin co-treated with Dietary Fats] results in increased activity of GPT protein] (PMID 27350165)
- [Fructose co-treated with Dietary Fats] results in increased expression of GPT protein (PMID 32259528)
- Fungal Polysaccharides inhibits the reaction [[Dietary Fats co-treated with Streptozocin] results in increased activity of GPT protein] (PMID 31100278)
- [Gallic Acid co-treated with Dietary Fats co-treated with Dust] affects the expression of GPT protein (PMID 34745924)
- gamma-sitosterol inhibits the reaction [[Dietary Fats co-treated with Sucrose] results in increased expression of GPT protein] (PMID 30461321)
- [[gluconic acid results in increased abundance of Magnesium] co-treated with [Sodium Selenite results in increased abundance of Selenium]] inhibits the reaction [Dietary Fats results in increased expression of GPT protein] (PMID 30031400)
- hugan qingzhi inhibits the reaction [Dietary Fats results in increased expression of GPT protein] (PMID 38216941)
- icariin inhibits the reaction [Dietary Fats results in increased expression of GPT protein] (PMID 37888945)
- [LEPR gene mutant form co-treated with Dietary Fats] results in increased activity of GPT protein (PMID 24384915)
- Metformin inhibits the reaction [[Dietary Fats co-treated with Streptozocin] results in increased activity of GPT protein] (PMID 29614383)
- Metformin inhibits the reaction [[Dietary Fats co-treated with Sucrose] results in increased activity of GPT protein] (PMID 39746502)
- morin analog inhibits the reaction [[Streptozocin co-treated with Dietary Fats] results in increased activity of GPT protein] (PMID 24854284)
- nerolidol inhibits the reaction [[Dietary Fats co-treated with Streptozocin] results in increased activity of GPT protein] (PMID 36169646)
- oxymatrine inhibits the reaction [[Dietary Fats co-treated with Sucrose] results in increased activity of GPT protein] (PMID 39746502)
- Pioglitazone inhibits the reaction [[Streptozocin co-treated with Dietary Fats] results in increased activity of GPT protein] (PMID 27350165)
- Plant Extracts inhibits the reaction [[Dietary Fats co-treated with Streptozocin] results in increased activity of GPT protein] (PMID 29614383)
- Quercetin inhibits the reaction [[Dietary Carbohydrates co-treated with Dietary Fats] results in increased activity of GPT protein] (PMID 22535755)
- Simvastatin inhibits the reaction [Dietary Fats results in increased expression of GPT protein] (PMID 39536891)
- [Streptozocin co-treated with Dietary Fats] results in increased activity of GPT protein (PMID 24854284, 27350165, 37054934)
- Streptozocin promotes the reaction [Dietary Fats results in increased expression of GPT protein] (PMID 30927557)
- Zinc Compounds inhibits the reaction [[Streptozocin co-treated with Dietary Fats] results in increased activity of GPT protein] (PMID 24854284)
- [Carbamazepine affects the susceptibility to [Dietary Fats co-treated with Streptozocin]] which results in decreased expression of GPX1 mRNA (PMID 35786680)
- [[Dietary Fats co-treated with Carbamazepine] affects the susceptibility to Streptozocin] which results in decreased expression of GPX1 mRNA (PMID 35786680)
- [Dietary Fats co-treated with Cholesterol, Dietary] results in decreased expression of GPX1 mRNA (PMID 28734741)
- [Dietary Fats co-treated with Streptozocin co-treated with Carbamazepine] results in decreased expression of GPX1 mRNA (PMID 35786680)
- [Dietary Fats co-treated with Sucrose] results in decreased activity of GPX1 protein (PMID 30461321)
- [Diethylnitrosamine co-treated with Dietary Fats] results in increased expression of GPX1 mRNA (PMID 30298849)
- gamma-sitosterol inhibits the reaction [[Dietary Fats co-treated with Sucrose] results in decreased activity of GPX1 protein] (PMID 30461321)
- Orlistat inhibits the reaction [Dietary Fats results in decreased expression of GPX1 mRNA] (PMID 32450208)
- Phenobarbital inhibits the reaction [Dietary Fats results in increased expression of GPX1 mRNA] (PMID 36657701)
- Probucol inhibits the reaction [[Dietary Fats co-treated with Cholesterol, Dietary] results in decreased expression of GPX1 mRNA] (PMID 28734741)
- Simvastatin inhibits the reaction [[Dietary Fats co-treated with Cholesterol, Dietary] results in decreased expression of GPX1 mRNA] (PMID 28734741)
- [[Streptozocin co-treated with Carbamazepine] affects the susceptibility to Dietary Fats] which results in decreased expression of GPX1 mRNA (PMID 35786680)
- thymoquinone inhibits the reaction [[Dietary Fats co-treated with Cholesterol, Dietary] results in decreased expression of GPX1 mRNA] (PMID 28734741)
- Triolein inhibits the reaction [[Dietary Fats co-treated with Cholesterol, Dietary] results in decreased expression of GPX1 mRNA] (PMID 28734741)
- [Carbamazepine affects the susceptibility to [Dietary Fats co-treated with Streptozocin]] which results in increased expression of GPX2 mRNA (PMID 35786680)
- [[Dietary Fats co-treated with Carbamazepine] affects the susceptibility to Streptozocin] which results in increased expression of GPX2 mRNA (PMID 35786680)
- [Dietary Fats co-treated with Streptozocin co-treated with Carbamazepine] results in increased expression of GPX2 mRNA (PMID 35786680)
- [[Streptozocin co-treated with Carbamazepine] affects the susceptibility to Dietary Fats] which results in increased expression of GPX2 mRNA (PMID 35786680)
- [Dietary Fats co-treated with Finasteride] results in increased expression of GPX4 protein (PMID 39265715)
- bisphenol A promotes the reaction [Dietary Fats results in decreased phosphorylation of GSK3B protein] (PMID 25112833)
- Dietary Fats promotes the reaction [bisphenol A results in decreased phosphorylation of GSK3B protein] (PMID 25112833)
- hesperetin inhibits the reaction [[Streptozocin co-treated with Dietary Fats] results in increased expression of GSK3B protein] (PMID 34922902)
- Plant Extracts inhibits the reaction [[Streptozocin co-treated with Dietary Fats] results in increased expression of GSK3B protein] (PMID 34922902)
- Quercetin inhibits the reaction [[Streptozocin co-treated with Dietary Fats] results in increased expression of GSK3B protein] (PMID 34922902)
- [Streptozocin co-treated with Dietary Fats] results in increased expression of GSK3B protein (PMID 34922902)
- [Dietary Fats co-treated with Plant Preparations] results in decreased expression of GSN protein (PMID 30240538)
- bisphenol A promotes the reaction [Dietary Fats results in decreased activity of GSR protein] (PMID 35945320)
- [Dietary Fats co-treated with Streptozocin] results in decreased activity of GSR protein (PMID 24877639)
- [Dietary Fats co-treated with Sucrose] results in decreased activity of GSR protein (PMID 30461321)
- Ellagic Acid inhibits the reaction [[Dietary Fats co-treated with Streptozocin] results in decreased activity of GSR protein] (PMID 24877639)
- Gallic Acid inhibits the reaction [[Streptozocin co-treated with Dietary Fats] results in decreased activity of GSR protein] (PMID 26341651)
- gamma-sitosterol inhibits the reaction [[Dietary Fats co-treated with Sucrose] results in decreased activity of GSR protein] (PMID 30461321)
- Orlistat inhibits the reaction [Dietary Fats results in decreased expression of GSR protein] (PMID 32450208)
- [Rosiglitazone co-treated with Dietary Fats] results in decreased activity of GSR protein (PMID 29441829)
